EC 2.3.1.123: dolichol O-acyltransferase

Reaction catalysed:
- a di-trans,poly-cis-dolichol + hexadecanoyl-CoA = a di-trans,poly-cis-dolichyl hexadecanoate + CoA
Comments:
- Other acyl-CoAs can act, more slowly.
- Alpha-saturated dolichols are acylated more rapidly than the alpha-unsaturated analogs.
Class: Transferases (EC 2.-.-.-) > Acyltransferases (EC 2.3.-.-) > Transferring groups other than amino-acyl groups (EC 2.3.1.-)
Rhea reactions: a di-trans,poly-cis-dolichol + hexadecanoyl-CoA = a di-trans,poly-cis-dolichyl hexadecanoate + CoA (RHEA:16685)
